Organism: Mycobacterium marinum (strain ATCC BAA-535 / M)

Sub-pathway: L-tryptophan from chorismate
Step 2 of 5: Anthranilate phosphoribosyltransferase, gene trpD (MMAR_3236), UniProt B2HGW0, EC 2.4.2.18
  N-(5-phospho-beta-D-ribosyl)anthranilate + diphosphate = 5-phospho-alpha-D-ribose 1-diphosphate + anthranilate [RHEA:11768]
  Cofactors: Mg(2+)
  Function: Catalyzes the transfer of the phosphoribosyl group of 5-phosphorylribose-1-pyrophosphate (PRPP) to anthranilate to yield N-(5'-phosphoribosyl)-anthranilate (PRA).
  Evidence for the pathway: by sequence model
Step 4 of 5: Indole-3-glycerol phosphate synthase, gene trpC (MMAR_2413), UniProt B2HQX7, EC 4.1.1.48
  1-(2-carboxyphenylamino)-1-deoxy-D-ribulose 5-phosphate + H(+) = (1S,2R)-1-C-(indol-3-yl)glycerol 3-phosphate + CO2 + H2O [RHEA:23476]
  Evidence for the pathway: by sequence model
Step 5 of 5: Tryptophan synthase alpha chain, gene trpA (MMAR_2415), UniProt B2HQX9, EC 4.2.1.20
  (1S,2R)-1-C-(indol-3-yl)glycerol 3-phosphate + L-serine = D-glyceraldehyde 3-phosphate + L-tryptophan + H2O [RHEA:10532]
  Evidence for the pathway: by sequence model

Pathway: L-tryptophan biosynthesis (amino-acid biosynthesis) in Mycobacterium marinum (strain ATCC BAA-535 / M).
